Glycoprotein hormone receptors
Organism: Homo sapiens
Source: GPCRdb, subfamily

Members (3):
- FSHR, LHCGR, TSHR